Diagrams of the Hedgehog, Wnt, Notch pathways and their roles for gemcitabine resistance
Promising molecular mechanisms responsible for gemcitabine resistance in cancer. Yanfei Jia, et al. Genes Dis. 2015 Dec;2(4):299-306. PMC6150077, F2

Diagrams of the Hedgehog, Wnt, Notch pathways and their roles for gemcitabine resistance. Hedgehog (Hh), Wnt and Notch signaling, which regulate embryonic development and somatic stem cells, may be reactivated in gemcitabine-resistant cancer cells. Elevated expression of the target genes in these pathways may result in inactivation of the apoptosis pathway, high expression of drug efflux pumps or activation of the cancer stem cells (CSCs), ultimately leading to gemcitabine resistance.

Text mining of the figure suggests these Homo sapiens genes: SMO, SUFU, GLI2, GLI3, GLI1, APC, CTNNB1
